MNXR204404: reaction in the MetaNetX namespace

Reaction: H(+) (MNXM1) [side 1] + ADP (MNXM40333) [side 1] + (12S)-hydroxy-(5Z,8E,10E)-heptadecatrienoate (MNXM728293) [side 2] + phosphate (MNXM9) [side 1] = ATP (MNXM3) [side 1] + (12S)-hydroxy-(5Z,8E,10E)-heptadecatrienoate (MNXM728293) [side 1] + H2O (WATER) [side 1]
Mass and charge balanced. Transport between compartments.
Compounds:
- H(+) (MNXM1; mnx:PROTON), H, charge 1, SMILES [H+]
- ADP (MNXM40333; chebi:456216), C10H12N5O10P2, charge -3, SMILES NC1=NC=NC2=C1N=CN2[C@@H]1O[C@H](COP(=O)([O-])OP(=O)([O-])[O-])[C@@H](O)[C@H]1O
- (12S)-hydroxy-(5Z,8E,10E)-heptadecatrienoate (MNXM728293; chebi:90694), C17H27O3, charge -1, SMILES CCCCC[C@H](O)/C=C/C=C/C/C=C\CCCC(=O)[O-]
- phosphate (MNXM9; chebi:43474), HO4P, charge -2, SMILES [H]OP(=O)([O-])[O-]
- ATP (MNXM3; chebi:30616), C10H12N5O13P3, charge -4, SMILES NC1=NC=NC2=C1N=CN2[C@@H]1O[C@H](COP(=O)([O-])OP(=O)([O-])OP(=O)([O-])[O-])[C@@H](O)[C@H]1O
- H2O (WATER; mnx:WATER), H2O, charge 0, SMILES [H]O[H]

The same reaction in each source database:
- VMH CE1243ATP: Water [cytosol] + ATP [cytosol] + (12S)-12-hydroxyheptadeca-5,8,10-trienoic acid (12S-HHT) [cytosol] => h [cytosol] + ADP [cytosol] + hydrogenphosphate [cytosol] + (12S)-12-hydroxyheptadeca-5,8,10-trienoic acid (12S-HHT) [extracellular]
